Complex: High-throughput cluster 151
Organism: Saccharomyces cerevisiae S288C
Source: YHTP2008, clusters from affinity purification and mass spectrometry

Subunits:
1. ALT1
2. HSP60
3. NGL1